RHEA:12861: guanosine deaminase

Enzyme classification: EC 3.5.4.15, guanosine deaminase
Equation: guanosine + H2O + H(+) = xanthosine + NH4(+)
Participants:
- guanosine: CHEBI:16750; formula C10H13N5O5, charge 0; SMILES Nc1nc2c(ncn2[C@@H]2O[C@H](CO)[C@@H](O)[C@H]2O)c(=O)[nH]1
- H2O [water]: CHEBI:15377; formula H2O, charge 0; SMILES O
- H(+) [hydron]: CHEBI:15378; formula H, charge 1; SMILES [H+]
- xanthosine: CHEBI:18107; formula C10H12N4O6, charge 0; SMILES O=c1[nH]c(=O)c2ncn([C@@H]3O[C@H](CO)[C@@H](O)[C@H]3O)c2[nH]1
- NH4(+) [ammonium]: CHEBI:28938; formula H4N, charge 1; SMILES [NH4+]
Reaction SMILES (left to right): NC1=NC2=C(N=CN2[C@@H]2O[C@H](CO)[C@@H](O)[C@H]2O)C(=O)N1.[H]O[H].[H+]>>O=C1NC(=O)C2=C(N1)N([C@@H]1O[C@H](CO)[C@@H](O)[C@H]1O)C=N2.[H][N+]([H])([H])[H]
Status: approved, chemically balanced.
Gene Ontology function: GO:0047974 guanosine deaminase activity
Cross-references: MetaCyc GUANOSINE-DEAMINASE-RXN; KEGG R02145

Enzymes curated in Swiss-Prot (1 proteins, 1 organisms):
- Arabidopsis thaliana (Mouse-ear cress): GSDA, Guanosine deaminase (Q94BU8; experimental; PMID:24130159)

Literature: PMID:24130159, PMID:7217033
